Compound: Cycloguanil pamoate
KEGG compound C11724

## Properties
* Formula: C23H16O6. (C11H14ClN5)2
* Exact mass: 890.2822
* Mol weight: 891.8003

## Comment
* Same as: D02387

## Cross-references
* CAS: 609-78-9
* PubChem: 13889
* ChEBI: 4003
* NIKKAJI: J2.776.942J
